MYO1D (myosin ID)
Signalling relations curated in SPIKE. Organism: Homo sapiens.

Member of: Myo (family)
Interacts with: RIPK3 (Y2H) [PMID 14743216, 17145710]; MAP3K3 (Y2H) [PMID 14743216, 17145710]; CIAO1 (Y2H) [PMID 17145710, 17353931]; MPRIP [PMID 14743216]; PPP4C (Y2H) [PMID 17145710, 17353931]; IKBKG (Y2H) [PMID 14743216, 17145710]; TSC22D1 (Y2H) [PMID 17145710, 17353931]; PHLDA3 (Y2H) [PMID 17145710, 17353931]; CHUK (Y2H) [PMID 14743216, 17145710]; RIPK2 (Y2H) [PMID 14743216, 17145710]; PELO (Y2H) [PMID 17145710, 17353931]; ILK (Y2H) [PMID 17145710, 17353931]; MAP3K1 (Y2H) [PMID 14743216, 17145710]